EC 1.2.1.52: oxoglutarate dehydrogenase (NADP+) (BRENDA)

Inui, H.; Miyatake, K.; Nakano, Y.; Kitaoka, S. Occurrence of oxygen-sensitive, NADP+-dependent pyruvate dehydrogenase in mitochondria of Euglena gracilis (1984), J. Biochem., 96, 931-934.
Organisms: Euglena gracilis
Natural substrates and products: 2-oxoglutarate + CoA + NADP+ -> succinyl-CoA + CO2 + NADPH (NAD+ has 20% activity of NADP+)
Cofactors: CoA; NAD+ (20% activity of NADP+); NADP+

Lochmeyer, C.; Fuchs, G. NADP+-specific 2-oxoglutarate dehydrogenase in denitrifying Pseudomonas species (1990), Arch. Microbiol., 153, 226-229.
Organisms: Pseudomonas sp.
Natural substrates and products: 2-oxoglutarate + CoA + NADP+ -> succinyl-CoA + CO2 + NADPH (NAD+ has 4% reactivity of NADP+)
Cofactors: CoA; NAD+ (4% reactivity of NADP+); NADP+
KM: 0.03 mM for NADP+; 0.05 mM for CoA; 0.6 mM for 2-oxoglutarate
pH optimum: 7.5
Purification: partially

Ziegler, K.; Braun, K.; B๖ckler, A.; Fuchs, G. Studies on the anaerobic degradation of benzoic acid and 2-aminobenzoic acid by a denitrifying Pseudomonas strain (1987), Arch. Microbiol., 149, 62-69.
Organisms: Pseudomonas sp.
Natural substrates and products: 2-oxoglutarate + CoA + NADP+ -> succinyl-CoA + CO2 + NADPH
Cofactors: CoA; NADP+